microRNA: hsa-miR-627-5p
Species: Homo sapiens
Database: DIANA-TarBase

Experimentally supported targets (125):
ACSL4, ALMS1, AP3M1, APP, ARFGEF2, BAZ1B, BAZ2B, BIRC6, CCDC50, CCN1, CCPG1, CD164, CD2AP, CDK12, CHORDC1, CPSF2, CPXM2, DDI2, DDX27, DDX31, DENND5A, DEPP1, DNAJC16, DOCK9, EGR2,
EMC1, ENPP4, ERCC5, FAM222B, FLVCR1, FNDC3A, FNDC3B, FOSL1, FXYD6, FZD3, GAS7, GBE1, GCN1, GIGYF1, GOLGB1, GSR, GTF2A1, H3-3B, HERC4, HOXC4, HSPA9, HUWE1, INTU, IPO7, KANSL1,
KHDC4, KIF23, KLHL20, LIMA1, LNPEP, LPP, LUZP1, LYN, MARCHF8, MBD4, MCM3, METAP1, MRPS28, NEDD9, NEK7, NR5A2, NREP, NRG1, NSUN7, NUP160, NUP98, OSGIN2, P2RY1, PALLD, PCNX1,
PID1, PIK3C2A, PIP4K2C, POLR2A, POLR2B, POLR3G, PTPRK, RANBP3, REC8, RPL35, SCAMP5, SEC31A, SERPINE1, SETD2, SF3B1, SLAIN2, SLC30A8, SLC38A10, SMC4, SPIN1, STARD13, STARD7, SYNE2, TANK, TBC1D13,
TBC1D24, TM7SF3, TNFSF14, TNRC18, TPX2, TRAPPC14, TRIB1, TRIO, TTF1, TXNDC12, UBXN7, UQCRC1, USP42, USP9X, VAPB, WDR36, XIAP, XRCC2, ZKSCAN8, ZMYND8, ZNF451, ZNF644, ZNF652, ZNF791, ZZZ3
